Common molecular mechanisms of endocrine disruptors
Endocrine-disrupting Chemicals: Review of Toxicological Mechanisms Using Molecular Pathway Analysis. Oneyeol Yang, et al. J Cancer Prev. 2015 Mar;20(1):12-24. PMC4384711, F2

Common molecular mechanisms of endocrine disruptors. (A) Endocrine disruptors act as receptors (especially endocrine receptor) binding inhibitors. Most harmful effects are initiated by this inhibition and is shown by most endocrine disruptors mechanism. (B) When the targets of endocrine disruptors were adipocyte, endocrine disruptors can be obesogens. In this case, peroxisome proliferator activated receptor (PPAR) on mesenchymal cells or progenitor cells are the targets. (C) In the case of cancer, endocrine disruptors act on the cell cycle. Cyclin protein and p21 protein were known to regulate cancer cells when exposed to endocrine disruptors. ER, estrogen receptor; MSC, mesenchymal stem cell. Cited from the article of Celik et al. (Chem Res Toxicol 2008;21:2195–206), Masuno et al. (Toxicol Sci 2005;84:319–27), and Ohtsubo et al. (Mol Cell Biol 1995;15:2612–24).–
